Organism: Mammalia
Source: CORUM 5.0

Subunits:
GHRL
GHSR
GNAQ
GNG2
Gnb1

Complex: Ghrelin-GHSR1a-Gq complex